SART3 (squamous cell carcinoma antigen recognized by T cells 3)
Signalling relations curated in SPIKE. Organism: Homo sapiens.

Upstream: ATM regulates (effect not stated) SART3 by phosphorylation [Matsuoka 2007, PMID 17525332]
Interacts with: SNRPB (IP) [PMID 17353931]; COIL (IP) [PMID 16713569]; MEGF10 (Y2H) [PMID 17145710]; RNPS1 (IP) [PMID 16713569]; AR (IP) [PMID 16713569]; PRPF3 (IP) [PMID 16713569]